Hexoses
Rattus norvegicus, Comparative Toxicogenomics Database, MeSH D006601

Effects on cell and tissue processes:
- [acetosulfame affects carbohydrate metabolic process] which results in increased abundance of Hexoses, in Plasma (PMID 35588986)
- Edaravone inhibits the reaction [[Valproic Acid affects glycoprotein metabolic process] which results in increased abundance of Hexoses], in Lung (PMID 34309930)
- [Valproic Acid affects glycoprotein metabolic process] which results in increased abundance of Hexoses, in Lung (PMID 34309930)
- [Streptozocin affects hexose metabolic process] which results in increased abundance of Hexoses, in Liver (PMID 32864810)
- [Zinc Sulfate results in increased abundance of Zinc] inhibits the reaction [[Streptozocin affects hexose metabolic process] which results in increased abundance of Hexoses], in Liver (PMID 32864810)
